Allicin, a Potent New Ornithine Decarboxylase Inhibitor in Neuroblastoma Cells
Allicin, a Potent New Ornithine Decarboxylase Inhibitor in Neuroblastoma Cells. Chad R. Schultz, et al. J Nat Prod. ;83(8):2518-2527. PMC9162488, F1

Polyamine biosynthesis in cancer cell proliferation. (A) Chemical structures of allicin and DFMO. (B) Simplified polyamine (putrescine, spermidine, spermine) pathway depicting where ODC inhibition by allicin and DFMO block the production of polyamines. MYCN is a key transcription factor that drives proliferation of NB and directly transactivates the ODC1 gene via E-box elements. DFMO (aka eflornithine) is currently the only ODC inhibitor approved by the FDA for clinical use.
